A mathematical model (Homo sapiens)

Compartments: Human Population (size 1) 

Species
- Susceptible Individuals (S): symbol S; initial 3.5
- Exposed Individuals (E): symbol E; initial 2.5; NCIT:C71551
- Infected Individuals (I): symbol I; initial 3
- Message (M): symbol M; initial 6; NCIT:C62608
- Total population (N): symbol N; initial 9; fixed; NCIT:C25304

Reactions
1. Birth of Susceptible individuals: (nothing) => Susceptible Individuals (S)
   rate = compartment * Constant_flux__irreversible(A)
2. Transmission of virus to Susceptible individuals: Infected Individuals (I) => Susceptible Individuals (S)
   rate = compartment * gamma * I
3. Exposure to the virus: Susceptible Individuals (S) => Exposed Individuals (E)
   modifiers: Infected Individuals (I) (raises the rate), Message (M) (lowers the rate)
   rate = compartment * Function_for_Reaction_3(beta, S, I, alpha, M)
4. Death of Susceptible Individuals: Susceptible Individuals (S) => (nothing)
   rate = compartment * alpha1 * S
   EFO:0000480
5. Exposed individuals becoming infectious: Exposed Individuals (E) => Infected Individuals (I)
   rate = compartment * rho * E
6. Death of Exposed Individuals: Exposed Individuals (E) => (nothing)
   rate = compartment * alpha1 * E
   EFO:0000480
7. Death of Infected Individuals: Infected Individuals (I) => (nothing)
   rate = compartment * Function_for_Reaction_7(alpha1, alpha2, I)
   EFO:0000480
8. Message sent by Susceptible Individuals: (nothing) => Message (M)
   modifier: Susceptible Individuals (S) (raises the rate)
   rate = compartment * Function_for_Message(mu1, S)
9. Message sent by Exposed Individuals: (nothing) => Message (M)
   modifier: Exposed Individuals (E) (raises the rate)
   rate = compartment * Function_for_Message(mu2, E)
10. Message sent by Infected Individuals: (nothing) => Message (M)
   modifier: Infected Individuals (I) (raises the rate)
   rate = compartment * Function_for_Message(mu3, I)
11. Message becoming outdated: Message (M) => (nothing)
   rate = compartment * tau * M

Rules and equations
- N = S + E + I

Functions
- Constant_flux__irreversible(v) = v
- Function_for_Reaction_3(beta, S, I, alpha, M) = beta * S * I * exp((-alpha) * M)
- Function_for_Reaction_7(alpha1, alpha2, I) = (alpha1 + alpha2) * I
- Function_for_Message(mu, modifier) = mu * modifier

Parameters
A = 0.8; beta = 0.8; alpha = 0.08; rho = 0.09; mu1 = 0.99; mu2 = 0.4; mu3 = 0.8; alpha1 = 0.6; alpha2 = 0.02; tau = 0.6; gamma = 0.7

This is Huo2017 - SEIS epidemic model with the impact of media (BioModels BIOMD0000000715).

Organism: Homo sapiens
Publication: doi:10.1016/j.physa.2017.08.139
Annotated as: EFO:0005741